Reaction: (9Z)-hexadecenoyl-CoA + Myosin light chain = O-[(9Z)-hexadecenoyl]serine residue + CoA
Not balanced or not checked.
Compounds:
- (9Z)-hexadecenoyl-CoA (MNXM1364251; chebi:61540), C37H60N7O17P3S, charge -4, SMILES CCCCCC/C=C\CCCCCCCC(=O)SCCNC(=O)CCNC(=O)[C@H](O)C(C)(C)COP(=O)([O-])OP(=O)([O-])OC[C@H]1O[C@@H](N2C=NC3=C2N=CN=C3N)[C@H](O)[C@@H]1OP(=O)([O-])[O-]
- Myosin light chain (MNXM96087; keggC:C01003), C4H6N2O3*2, charge 0, SMILES [*]NC(=O)[C@H](CO)NC([*])=O
- O-[(9Z)-hexadecenoyl]serine residue (MNXM146208; chebi:85189), C19H33NO3*2, charge 0, SMILES [*]N[C@@H](COC(=O)CCCCCCC/C=C\CCCCCC)C([*])=O
- CoA (MNXM727276; chebi:57287), C21H32N7O16P3S, charge -4, SMILES CC(C)(COP(=O)([O-])OP(=O)([O-])OC[C@H]1O[C@@H](N2C=NC3=C2N=CN=C3N)[C@H](O)[C@@H]1OP(=O)([O-])[O-])[C@@H](O)C(=O)NCCC(=O)NCCS

The same reaction in each source database:
- ModelSEED: Myosin light chain + 16:1-delta9-CoA = CoA + Wnt-Protein-O-9Z-hexadecenoyl-L-serine

Names: [Wnt protein] O-palmitoleoyl transferase
EC numbers: 2.3.1.250 ([Wnt protein] O-palmitoleoyl transferase)
Source identifiers: ModelSEED rxn44638
MetaNetX MNXR185843
